Causal activity model. Organism: Saccharomyces cerevisiae S288C.

Other statements:
- DEP1 (located in mitochondrion) [PMID 36283334]
- DEP1 (located in nucleus) [PMID 36283334]

Gene products: DEP1

Model: DEP1 is both nuclear and mitochondrial